AnkE, NRPS independent siderophore synthetase (MITE MITE0000138; uniprot A0A397HK89, genpept RHZ63459.1)

Organism: Aspergillus thermomutatus (Neosartorya pseudofischeri)

Reaction 1: other
  N=C(N)NCCC[C@@H]1NC(=O)/C(=C/c2ccc(O)c(OCC[C@H](N)C(=O)O)c2)NC1=O => N=C(N)NCCC[C@@H]1NC(=O)C(=Cc2ccc(O)c(OCC[C@H](NC(=O)C[C@](O)(CC(=O)O)C(=O)O)C(=O)O)c2)NC1=O [intermediate]
  reaction SMARTS: [#7:1]=[#6:2](-[#7:4]-[#6:5]-[#6:6]-[#6:7]\[#6@:8]1-[#6:30](=[#8:31])-[#7:29]-[#6:12](=[#6:13]-[#6:14]2:[#6:28]:[#6:19](-[#8:20]-[#6:21]-[#6:22]-[#6@@:23](-[#6:25](-[#8:27])=[#8:26])\[#7:24]):[#6:17](-[#8:18]):[#6:16]:[#6:15]:2)-[#6:10](=[#8:11])-[#7:9]-1)-[#7:3]>>[#7:1]=[#6:2](-[#7:4]-[#6:5]-[#6:6]-[#6:7]\[#6@:8]1-[#6:30](=[#8:31])-[#7:29]-[#6:12](=[#6:13]-[#6:14]2:[#6:28]:[#6:19](-[#8:20]-[#6:21]-[#6:22]/[#6@@:23](-[#6:25](-[#8:27])=[#8:26])-[#7:24]-[#6](-[#6]-[#6@@](-[#6](-[#8])=[#8])(-[#6]-[#6](-[#8])=[#8])\[#8])=[#8]):[#6:17](-[#8:18]):[#6:16]:[#6:15]:2)-[#6:10](=[#8:11])-[#7:9]-1)-[#7:3]
  Rhea 80255
  evidence: Heterologous expression; doi:10.1038/s41589-022-01246-6

References: doi:10.1038/s41589-022-01246-6